xanthine dioxygenase
EC 1.14.11.48
Class: Oxidoreductases > Acting on paired donors, with incorporation or reduction of molecular oxygen > With 2-oxoglutarate as one donor, and incorporation of one atom of oxygen into each donor
Systematic name: xanthine,2-oxoglutarate:oxygen oxidoreductase
Also called: XanA; alpha-ketoglutarate-dependent xanthine hydroxylase

[Reaction]
* xanthine + 2-oxoglutarate + O2 = urate + succinate + CO2

[Reactions in KEGG]
* Xanthine + 2-Oxoglutarate + Oxygen <=> Urate + Succinate + CO2 (R10920)

[Substrates]
* xanthine; 2-oxoglutarate; O2

[Products]
* urate; succinate; CO2

[Comment]
* Requires Fe2+ and L-ascorbate. The enzyme, which was characterized from fungi, is specific for xanthine.

[Orthologs]
* xanthine dioxygenase (XAN1, K23516)

[History]
* EC 1.14.11.48 created 2015

[References]
* Cultrone A et al. Convergent evolution of hydroxylation mechanisms in the fungal kingdom: molybdenum cofactor-independent hydroxylation of xanthine via alpha-ketoglutarate-dependent dioxygenases. Mol Microbiol 57:276-90 (2005) PMID:15948966
* Montero-Moran GM et al. Purification and characterization of the FeII- and alpha-ketoglutarate-dependent  xanthine hydroxylase from Aspergillus nidulans. Biochemistry 46:5293-304 (2007) PMID:17429948
* Li M et al. Characterization of active site variants of xanthine hydroxylase from Aspergillus nidulans. Arch Biochem Biophys 470:44-53 (2008) PMID:18036331
